Reaction: PMF [side 1] + L-asparagine [side 2] + 2 Na(+) [side 2] = PMF [side 2] + L-asparagine [side 1] + 2 Na(+) [side 1]
Mass and charge balanced. Transport between compartments.

The same reaction in each source database:
- BiGG: L-Asparagine [cytosol] + 2 Sodium [cytosol] + H+ [extracellular] = H+ [cytosol] + L-Asparagine [extracellular] + 2 Sodium [extracellular]
- VMH: h [cytosol] + 2 Sodium [extracellular] + L-asparagine [extracellular] => h [extracellular] + 2 Sodium [cytosol] + L-asparagine [cytosol]

Names: Asparagine transport (Na, H coupled)

Source identifiers: BiGG ASNtN1, VMH ASNtN1
MetaNetX MNXR96068
